microRNA: miR-153
Species: Homo sapiens
Database: miRTarBase
Content: experimentally tested microRNA to target interactions; genes are those of the organism named

Repressed targets with strong evidence (1):
- BCL2 (BCL2 apoptosis regulator): Luciferase reporter assay, Western blotting, qRT-PCR (site CACT/GTGT/GCTGTGCAG); PMID 37381058
